MetJ regulon
Vibrio parahaemolyticus RIMD 2210633, RegPrecise 3

Biological process: Methionine metabolism; Methionine biosynthesis
Effector: S-adenosylmethionine
Regulator family: MetJ
Regulator locus tag: VP2766
Regulog: MetJ - Vibrionales
Regulator type: Transcription factor
Regulation mode: repressor
Size: 18 genes in 13 operons
Method: comparative genomics reconstruction; positions are relative to the first gene's start codon

Regulated operons:
- metB-metL. Sites: AGACATAT-(0)-AGACGTCT at -151 (score 8.1); AGACGTCT-(0)-AGAAGTGT at -143 (score 7.4); AGAAGTGT-(0)-TGACGTCT at -135 (score 6.6). Genes: metB (VP2765): Cystathionine gamma-synthase (EC 2.5.1.48); metL (VP2764): Aspartokinase (EC 2.7.2.4) / Homoserine dehydrogenase (EC 1.1.1.3).
- metQ2. Site: AGCCGTAT-(0)-GGACGTCT at -36 (score 7.5). Genes: metQ2 (VP0379): Methionine ABC transporter substrate-binding protein.
- metF. Sites: AGACATAT-(0)-AGACGTCT at -70 (score 7.7); AGACGTCT-(0)-AAACGTCG at -62 (score 7.3). Genes: metF (VP2763): 5,10-methylenetetrahydrofolate reductase (EC 1.5.1.20).
- metN-metI-metQ. Sites: ATACATTT-(0)-AGACGTCT at -153 (score 7.1); AGACGTCT-(0)-AGACGTAA at -145 (score 7.1); AGACGTAA-(0)-AAATATCT at -137 (score 6.1). Genes: metN (VP0706): Methionine ABC transporter ATP-binding protein; metI (VP0705): Methionine ABC transporter permease protein; metQ (VP0704): Methionine ABC transporter substrate-binding protein.
- metA. Site: AGAAGTAT-(0)-AGACGTCT at -45 (score 7.9). Genes: metA (VP1751): Homoserine O-succinyltransferase (EC 2.3.1.46).
- metT. Sites: AGCCATTT-(0)-AGACGTCT at -21 (score 7.4); AGACGTCT-(0)-AGACGTTG at -13 (score 7.6). Genes: metT (VP0632): Methionine transporter MetT, NhaC antiporter family.
- metK. Site: AGACGTCT-(0)-AGATGTAG at -97 (score 7.2). Genes: metK (VP2606): S-adenosylmethionine synthetase (EC 2.5.1.6).
- btuB. Site: AGCAATCT-(0)-AGATGGCT at -231 (score 6.9). Genes: btuB (VP2938): TonB-dependent outer membrane transporter for vitamin B12.
- metH. Site: AGACGTCT-(0)-AGACTCCT at -66 (score 7.3). Genes: metH (VP2717): 5-methyltetrahydrofolate--homocysteine methyltransferase (EC 2.1.1.13).
- metJ. Sites: AGACGTCA-(0)-ACACTTCT at -108 (score 6); ACACTTCT-(0)-AGACGTCT at -100 (score 6.9); AGACGTCT-(0)-ATATGTCT at -92 (score 7.7). Genes: metJ (VP2766): S-adenosylmethionine-responsive transcriptional repressor MetJ.
- mtsA-mtsB-mtsC. Site: AGCCATCC-(0)-AGACAGAT at -252 (score 5.3). Genes: mtsA (VPA1481): Substrate-specific component MtsA of methionine-regulated ECF transporter; mtsB (VPA1482): Duplicated ATPase component MtsB of energizing module of methionine-regulated ECF transporter; mtsC (VPA1483): Transmembrane component MtsC of energizing module of methionine-regulated ECF transporter.
- metR. Site: AGACGTCT-(0)-AGACGTTT at -259 (score 8.1). Genes: metR (VP1976): Homocysteine-responsive transcriptional regulator of methionine metabolism, LysR family.
- metE. Sites: GGATATGT-(0)-AAACGTCT at -210 (score 6.2); AAACGTCT-(0)-AGACGTCT at -202 (score 7.7); AGCCATCC-(0)-AGACATCT at -81 (score 6.3). Genes: metE (VP1974): 5-methyltetrahydropteroyltriglutamate--homocysteine methyltransferase (EC 2.1.1.14).
